Regulon: toe3 regulon
Species: Schizosaccharomyces pombe
Database: Gene Ontology annotations (PomBase)
Regulator gene: SPAPB24D3.01, transcription factor

Targets (79):
- SPOM_SPAC11D3.06 (SPAC11D3.06), MatE family transporter: target of RNA polymerase II cis-regulatory region sequence-specific DNA binding, high-throughput direct assay, PMID 40015273
- SPOM_SPAC13C5.04 (SPAC13C5.04), amidotransferase: target of RNA polymerase II cis-regulatory region sequence-specific DNA binding, high-throughput direct assay, PMID 40015273
- rad50 (SPAC1556.01c), DNA repair protein Rad50: target of RNA polymerase II cis-regulatory region sequence-specific DNA binding, high-throughput direct assay, PMID 40015273
- sdh1 (SPAC1556.02c), succinate dehydrogenase Sdh1: target of RNA polymerase II cis-regulatory region sequence-specific DNA binding, high-throughput direct assay, PMID 40015273
- azr1 (SPAC1556.03), type 2C protein phosphatase Azr1: target of RNA polymerase II cis-regulatory region sequence-specific DNA binding, high-throughput direct assay, PMID 40015273
- tco1 (SPAC17G6.02c), RTA1-like protein: target of RNA polymerase II cis-regulatory region sequence-specific DNA binding, high-throughput direct assay, PMID 40015273
- SPOM_SPAC17G6.03 (SPAC17G6.03), phosphoprotein phosphatase: target of RNA polymerase II cis-regulatory region sequence-specific DNA binding, high-throughput direct assay, PMID 40015273
- ght3 (SPAC1F8.01), plasma membrane gluconate:proton symporter Ght3: target of RNA polymerase II cis-regulatory region sequence-specific DNA binding, high-throughput direct assay, PMID 40015273
- SPOM_SPAC22H12.03 (SPAC22H12.03), hydrolase: target of RNA polymerase II cis-regulatory region sequence-specific DNA binding, high-throughput direct assay, PMID 40015273
- mns1 (SPAC2E1P5.01c), mannosyl-oligosaccharide 1,2-alpha-mannosidase: target of RNA polymerase II cis-regulatory region sequence-specific DNA binding, high-throughput direct assay, PMID 40015273
- asc1 (SPAC30C2.04), methionyl and glutamyl-tRNA synthetase cofactor: target of RNA polymerase II cis-regulatory region sequence-specific DNA binding, high-throughput direct assay, PMID 40015273
- SPOM_SPAC3H1.06C (SPAC3H1.06c), transporter: target of RNA polymerase II cis-regulatory region sequence-specific DNA binding, high-throughput direct assay, PMID 40015273
- aru1 (SPAC3H1.07), arginase Aru1: target of RNA polymerase II cis-regulatory region sequence-specific DNA binding, high-throughput direct assay, PMID 40015273
- SPOM_SPAC521.03 (SPAC521.03), dehydrogenase: target of RNA polymerase II cis-regulatory region sequence-specific DNA binding, high-throughput direct assay, PMID 40015273
- SPOM_SPAC5H10.04 (SPAC5H10.04), NADPH dehydrogenase: target of RNA polymerase II cis-regulatory region sequence-specific DNA binding, high-throughput direct assay, PMID 40015273
- arp3 (SPAC630.03), ARP2/3 actin-organizing complex actin-related protein subunit Arp3: target of RNA polymerase II cis-regulatory region sequence-specific DNA binding, high-throughput direct assay, PMID 40015273
- SPOM_SPAC977.15 (SPAC977.15), dienelactone hydrolase family, implicated in cellular detoxification: target of RNA polymerase II cis-regulatory region sequence-specific DNA binding, high-throughput direct assay, PMID 40015273
- SPOM_SPAP11E10.01 (SPAP11E10.01), ornithine cyclodeaminase family protein: target of RNA polymerase II cis-regulatory region sequence-specific DNA binding, high-throughput direct assay, PMID 40015273
- SPOM_SPAPB1A10.08 (SPAPB1A10.08), uncharacterized protein: target of RNA polymerase II cis-regulatory region sequence-specific DNA binding, high-throughput direct assay, PMID 40015273
- toe3 (SPAPB24D3.01), transcription factor: target of RNA polymerase II cis-regulatory region sequence-specific DNA binding, high-throughput direct assay, PMID 40015273
- SPOM_SPAPB24D3.02C (SPAPB24D3.02c), amino-acid permease: target of RNA polymerase II cis-regulatory region sequence-specific DNA binding, high-throughput direct assay, PMID 40015273
- SPOM_SPAPB24D3.03 (SPAPB24D3.03), agmatinase: target of RNA polymerase II cis-regulatory region sequence-specific DNA binding, high-throughput direct assay, PMID 40015273
- mag1 (SPAPB24D3.04c), DNA-3-methyladenine glycosylase Mag1: target of RNA polymerase II cis-regulatory region sequence-specific DNA binding, high-throughput direct assay, PMID 40015273
- SPOM_SPBC1271.07C (SPBC1271.07c), N-acetyltransferase: target of RNA polymerase II cis-regulatory region sequence-specific DNA binding, high-throughput direct assay, PMID 40015273
- SPOM_SPBC12C2.14C (SPBC12C2.14c), uncharacterized protein: target of RNA polymerase II cis-regulatory region sequence-specific DNA binding, high-throughput direct assay, PMID 40015273
- SPOM_SPBC13E7.07 (SPBC13E7.07), uncharacterized protein: target of RNA polymerase II cis-regulatory region sequence-specific DNA binding, high-throughput direct assay, PMID 40015273
- leo1 (SPBC13E7.08c), RNA polymerase II-associated Paf1 complex protein Leo1: target of RNA polymerase II cis-regulatory region sequence-specific DNA binding, high-throughput direct assay, PMID 40015273
- med15 (SPBC146.01), mediator complex subunit Med15: target of RNA polymerase II cis-regulatory region sequence-specific DNA binding, high-throughput direct assay, PMID 40015273
- SPOM_SPBC21C3.06 (SPBC21C3.06), uncharacterized protein: target of RNA polymerase II cis-regulatory region sequence-specific DNA binding, high-throughput direct assay, PMID 40015273
- trm140 (SPBC21C3.07c), tRNA (cytosine) methyltransferase: target of RNA polymerase II cis-regulatory region sequence-specific DNA binding, high-throughput direct assay, PMID 40015273
- car2 (SPBC21C3.08c), ornithine transaminase Car2: target of RNA polymerase II cis-regulatory region sequence-specific DNA binding, high-throughput direct assay, PMID 40015273
- oaa1 (SPBC21C3.09c), acylpyruvase Oaa1: target of RNA polymerase II cis-regulatory region sequence-specific DNA binding, high-throughput direct assay, PMID 40015273
- put2 (SPBC24C6.04), delta-1-pyrroline-5-carboxylate dehydrogenase: target of RNA polymerase II cis-regulatory region sequence-specific DNA binding, high-throughput direct assay, PMID 40015273
- sec28 (SPBC24C6.05), coatomer epsilon subunit protein: target of RNA polymerase II cis-regulatory region sequence-specific DNA binding, high-throughput direct assay, PMID 40015273
- ckb2 (SPBC2G5.02c), CK2 family regulatory subunit protein: target of RNA polymerase II cis-regulatory region sequence-specific DNA binding, high-throughput direct assay, PMID 40015273
- aat1 (SPBC359.03c), amino acid permease: target of RNA polymerase II cis-regulatory region sequence-specific DNA binding, high-throughput direct assay, PMID 40015273
- vti1 (SPBC3B9.10), SNARE protein Vti1: target of RNA polymerase II cis-regulatory region sequence-specific DNA binding, high-throughput direct assay, PMID 40015273
- scp1 (SPBC3B9.15c), Sre1 cleavage-activating protein Scap Scp1: target of RNA polymerase II cis-regulatory region sequence-specific DNA binding, high-throughput direct assay, PMID 40015273
- wis1 (SPBC409.07c), mitogen-activated protein kinase kinase Wis1: target of RNA polymerase II cis-regulatory region sequence-specific DNA binding, high-throughput direct assay, PMID 40015273
- SPOM_SPBC8E4.03 (SPBC8E4.03), agmatinase 2: target of RNA polymerase II cis-regulatory region sequence-specific DNA binding, high-throughput direct assay, PMID 40015273
- car1 (SPBP26C9.02c), arginase Car1: target of RNA polymerase II cis-regulatory region sequence-specific DNA binding, high-throughput direct assay, PMID 40015273
- puf2 (SPBP35G2.14), pumilio family RNA-binding protein Puf2: target of RNA polymerase II cis-regulatory region sequence-specific DNA binding, high-throughput direct assay, PMID 40015273
- SPOM_SPBPB10D8.03 (SPBPB10D8.03), pseudo: target of RNA polymerase II cis-regulatory region sequence-specific DNA binding, high-throughput direct assay, PMID 40015273
- SPOM_SPBPB21E7.11 (SPBPB21E7.11), uncharacterized protein: target of RNA polymerase II cis-regulatory region sequence-specific DNA binding, high-throughput direct assay, PMID 40015273
- fta7 (SPCC1235.07), kinetochore protein fta7: target of RNA polymerase II cis-regulatory region sequence-specific DNA binding, high-throughput direct assay, PMID 40015273
- SPOM_SPCC569.07 (SPCC569.07), aromatic aminotransferase: target of RNA polymerase II cis-regulatory region sequence-specific DNA binding, high-throughput direct assay, PMID 40015273
- ade5 (SPCC569.08c), phosphoribosylglycinamide formyltransferase: target of RNA polymerase II cis-regulatory region sequence-specific DNA binding, high-throughput direct assay, PMID 40015273
- SPOM_SPCC569.09 (SPCC569.09), uncharacterized protein: target of RNA polymerase II cis-regulatory region sequence-specific DNA binding, high-throughput direct assay, PMID 40015273
- puf6 (SPCP1E11.11), Puf family RNA-binding protein Puf6: target of RNA polymerase II cis-regulatory region sequence-specific DNA binding, high-throughput direct assay, PMID 40015273
- SPOM_SPNCRNA.1007 (SPNCRNA.1007), ncRNA: target of RNA polymerase II cis-regulatory region sequence-specific DNA binding, high-throughput direct assay, PMID 40015273
- SPOM_SPNCRNA.1303 (SPNCRNA.1303), ncRNA: target of RNA polymerase II cis-regulatory region sequence-specific DNA binding, high-throughput direct assay, PMID 40015273
- SPOM_SPNCRNA.1344 (SPNCRNA.1344), ncRNA: target of RNA polymerase II cis-regulatory region sequence-specific DNA binding, high-throughput direct assay, PMID 40015273
- aal1 (SPNCRNA.1530), ncRNA: target of RNA polymerase II cis-regulatory region sequence-specific DNA binding, high-throughput direct assay, PMID 40015273
- SPOM_SPNCRNA.1642 (SPNCRNA.1642), ncRNA: target of RNA polymerase II cis-regulatory region sequence-specific DNA binding, high-throughput direct assay, PMID 40015273
- SPOM_SPNCRNA.1643 (SPNCRNA.1643), ncRNA: target of RNA polymerase II cis-regulatory region sequence-specific DNA binding, high-throughput direct assay, PMID 40015273
- SPOM_SPNCRNA.1656 (SPNCRNA.1656), ncRNA: target of RNA polymerase II cis-regulatory region sequence-specific DNA binding, high-throughput direct assay, PMID 40015273
- SPOM_SPNCRNA.1693 (SPNCRNA.1693), ncRNA: target of RNA polymerase II cis-regulatory region sequence-specific DNA binding, high-throughput direct assay, PMID 40015273
- SPOM_SPNCRNA.1694 (SPNCRNA.1694), ncRNA: target of RNA polymerase II cis-regulatory region sequence-specific DNA binding, high-throughput direct assay, PMID 40015273
- SPOM_SPNCRNA.292 (SPNCRNA.292), ncRNA: target of RNA polymerase II cis-regulatory region sequence-specific DNA binding, high-throughput direct assay, PMID 40015273
- SPOM_SPNCRNA.397 (SPNCRNA.397), ncRNA: target of RNA polymerase II cis-regulatory region sequence-specific DNA binding, high-throughput direct assay, PMID 40015273
- SPOM_SPNCRNA.401 (SPNCRNA.401), ncRNA: target of RNA polymerase II cis-regulatory region sequence-specific DNA binding, high-throughput direct assay, PMID 40015273
- SPOM_SPNCRNA.577 (SPNCRNA.577), ncRNA: target of RNA polymerase II cis-regulatory region sequence-specific DNA binding, high-throughput direct assay, PMID 40015273
- nc-tco1 (SPNCRNA.600), ncRNA: target of RNA polymerase II cis-regulatory region sequence-specific DNA binding, high-throughput direct assay, PMID 40015273
- SPOM_SPNCRNA.603 (SPNCRNA.603), ncRNA: target of RNA polymerase II cis-regulatory region sequence-specific DNA binding, high-throughput direct assay, PMID 40015273
- SPOM_SPNCRNA.644 (SPNCRNA.644), ncRNA: target of RNA polymerase II cis-regulatory region sequence-specific DNA binding, high-throughput direct assay, PMID 40015273
- SPOM_SPNCRNA.645 (SPNCRNA.645), ncRNA: target of RNA polymerase II cis-regulatory region sequence-specific DNA binding, high-throughput direct assay, PMID 40015273
- SPOM_SPNCRNA.692 (SPNCRNA.692), ncRNA: target of RNA polymerase II cis-regulatory region sequence-specific DNA binding, high-throughput direct assay, PMID 40015273
- SPOM_SPNCRNA.736 (SPNCRNA.736), ncRNA: target of RNA polymerase II cis-regulatory region sequence-specific DNA binding, high-throughput direct assay, PMID 40015273
- SPOM_SPNCRNA.737 (SPNCRNA.737), ncRNA: target of RNA polymerase II cis-regulatory region sequence-specific DNA binding, high-throughput direct assay, PMID 40015273
- SPOM_SPNCRNA.767 (SPNCRNA.767), ncRNA: target of RNA polymerase II cis-regulatory region sequence-specific DNA binding, high-throughput direct assay, PMID 40015273
- SPOM_SPNCRNA.768 (SPNCRNA.768), ncRNA: target of RNA polymerase II cis-regulatory region sequence-specific DNA binding, high-throughput direct assay, PMID 40015273
- SPOM_SPNCRNA.775 (SPNCRNA.775), ncRNA: target of RNA polymerase II cis-regulatory region sequence-specific DNA binding, high-throughput direct assay, PMID 40015273
- SPOM_SPNCRNA.776 (SPNCRNA.776), ncRNA: target of RNA polymerase II cis-regulatory region sequence-specific DNA binding, high-throughput direct assay, PMID 40015273
- SPOM_SPNCRNA.86 (SPNCRNA.86), ncRNA: target of RNA polymerase II cis-regulatory region sequence-specific DNA binding, high-throughput direct assay, PMID 40015273
- SPOM_SPNCRNA.864 (SPNCRNA.864), ncRNA: target of RNA polymerase II cis-regulatory region sequence-specific DNA binding, high-throughput direct assay, PMID 40015273
- SPOM_SPNCRNA.865 (SPNCRNA.865), ncRNA: target of RNA polymerase II cis-regulatory region sequence-specific DNA binding, high-throughput direct assay, PMID 40015273
- SPOM_SPNCRNA.933 (SPNCRNA.933), ncRNA: target of RNA polymerase II cis-regulatory region sequence-specific DNA binding, high-throughput direct assay, PMID 40015273
- SPOM_SPNCRNA.935 (SPNCRNA.935), ncRNA: target of RNA polymerase II cis-regulatory region sequence-specific DNA binding, high-throughput direct assay, PMID 40015273
- snR40 (SPSNORNA.01), ncRNA: target of RNA polymerase II cis-regulatory region sequence-specific DNA binding, high-throughput direct assay, PMID 40015273
